MNXR120338: aminoglycoside 2''-phosphotransferase

Reaction: GDP + sisomicin 2''-phosphate + H(+) = GTP + sisomicin
Mass and charge balanced.
Compounds:
- GDP (MNXM1103285; chebi:58189), C10H12N5O11P2, charge -3, SMILES NC1=NC2=C(N=CN2[C@@H]2O[C@H](COP(=O)([O-])OP(=O)([O-])[O-])[C@@H](O)[C@H]2O)C(=O)N1
- sisomicin 2''-phosphate (MNXM149195; metacycM:CPD-18052), C19H41N5O10P, charge 3, SMILES C[NH2+][C@@H]1[C@@H](OP(=O)([O-])[O-])[C@H](O[C@@H]2[C@@H](O)[C@H](O[C@H]3OC(C[NH3+])=CC[C@H]3[NH3+])[C@@H]([NH3+])C[C@H]2[NH3+])OC[C@]1(C)O
- H(+) (MNXM1; mnx:PROTON), H, charge 1, SMILES [H+]
- GTP (MNXM1103553; chebi:37565), C10H12N5O14P3, charge -4, SMILES NC1=NC2=C(N=CN2[C@@H]2O[C@H](COP(=O)([O-])OP(=O)([O-])OP(=O)([O-])[O-])[C@@H](O)[C@H]2O)C(=O)N1
- sisomicin (MNXM727980; metacycM:CPD-15230), C19H42N5O7, charge 5, SMILES C[NH2+][C@@H]1[C@@H](O)[C@H](O[C@@H]2[C@@H](O)[C@H](O[C@H]3OC(C[NH3+])=CC[C@H]3[NH3+])[C@@H]([NH3+])C[C@H]2[NH3+])OC[C@]1(C)O
EC numbers: 2.7.1.190 (aminoglycoside 2''-phosphotransferase)

The same reaction in each source database:
- MetaCyc RXN-16736: GTP + sisomicin => sisomicin 2''-phosphate + GDP + H+
- ModelSEED rxn45517: GTP + sisomicin = GDP + H+ + sisomicin 2''-phosphate
